MNXR195138: peroxidase

Reaction: 2 4-Methylphenoxy radical + 2 H2O = H2O2 + 2 4-methylphenol
Not balanced or not checked.
Compounds:
- 4-Methylphenoxy radical (MNXM1137464; sabiorkM:32117)
- H2O (WATER; mnx:WATER), H2O, charge 0, SMILES [H]O[H]
- H2O2 (MNXM732620; chebi:16240), H2O2, charge 0, SMILES [H]OO[H]
- 4-methylphenol (MNXM828; chebi:17847), C7H8O, charge 0, SMILES CC1=CC=C(O)C=C1
EC numbers: 1.11.1.7 (peroxidase)

The same reaction in each source database:
- SABIO-RK 15751: H2O2 + 2 4-Cresol = 2 H2O + 2 4-Methylphenoxy radical
